iSF_1195: Alternate Carbon source
Organism: Shigella flexneri 2a str. 301
4 reactions and 6 genes.

1. Raffinose hydrolase (RAFHpp), EC 3.2.1.26
   H2O + Raffinose => D-Fructose + Melibiose  (periplasm)
   Genes: SF2430

2. D Galactosamine 6 phosphate isomerase (ACGAL6PISO)
   N Acetyl D galactosamine 6 phosphate + H2O => D Galactosamine 6 phosphate + Ammonium  (cytosol)
   Genes: agaI

3. N Acetyl D Galactosamine 6 phosphate isomerase (GALAM6PISO), EC 5.3.1.-
   D Galactosamine 6 phosphate + H2O => Ammonium + D-Tagatose 6-phosphate  (cytosol)
   Genes: agaI

4. D Galactosamine transport via PEPPyr  periplasm (GALAMPTSpp)
   D Galactosamine [periplasm] + Phosphoenolpyruvate [cytosol] => D Galactosamine 6 phosphate [cytosol] + Pyruvate [cytosol]
   Genes: agaF and agaB and agaC and agaD